Reaction catalysed:
- Co(I)-[trimethylamine-specific corrinoid protein] + trimethylamine + H(+) = methyl-Co(III)-[trimethylamine-specific corrinoid protein] + dimethylamine
Rhea reactions: Co(I)-[trimethylamine-specific corrinoid protein] + trimethylamine + H(+) = methyl-Co(III)-[trimethylamine-specific corrinoid protein] + dimethylamine (RHEA:39287)
Pathways recorded on its proteins:
- One-carbon metabolism; methanogenesis from trimethylamine (8)

Swiss-Prot proteins (10 in 8 organisms):
- Desulfitobacterium hafniense (strain DSM 10664 / DCB-2): Dhaf_4869 (Q18TV3)
- Desulfitobacterium hafniense (strain Y51): DSY4970/DSY4969 (Q24MI3)
- Methanococcoides burtonii (strain DSM 6242 / NBRC 107633 / OCM 468 / ACE-M): mttB (Q12TR2)
- Methanosarcina acetivorans (strain ATCC 35395 / DSM 2834 / JCM 12185 / C2A): mttB1 (Q8TTA9), mttB2 (Q8TS73)
- Methanosarcina barkeri: mttB (O93658)
- Methanosarcina barkeri (strain Fusaro / DSM 804): mttB (P0C0W7)
- Methanosarcina mazei (strain ATCC BAA-159 / DSM 3647 / Goe1 / Go1 / JCM 11833 / OCM 88) (Methanosarcina frisia): mttB1 (P58973), mttB2 (P58974)
- Methanosarcina thermophila: mttB (Q9P995)

This is EC 2.1.1.250, [trimethylamine--corrinoid protein] Co-methyltransferase.
Other names: trimethylamine methyltransferase
Class: Transferases (EC 2.-.-.-) > Transferring one-carbon groups (EC 2.1.-.-) > Methyltransferases (EC 2.1.1.-)
Comments:
- The enzyme, which catalyzes the transfer of a methyl group from trimethylamine to a trimethylamine-specific corrinoid protein (MttC), is involved in methanogenesis from trimethylamine.
- The enzyme contains the unusual amino acid pyrrolysine.
- Methylation of the corrinoid protein requires the central cobalt to be in the Co(I) state.
- During methylation the cobalt is oxidized to the Co(III) state.
- The methylated corrinoid protein is substrate for EC 2.1.1.247.
